Relations of Homo sapiens ANKRD50 in Comparative Toxicogenomics Database, through Pathway Commons
Pathway Commons computed the links between genes from records about chemicals. Many just mean that two genes share a chemical or a treatment in the cited papers.

ANKRD50 has its expression controlled by NOG [PMID 27188386]; TGFB1 [PMID 30165855].
ANKRD50 has its state changed by AQP7 [PMID 11972053, 32406909]; AQP9 [PMID 11972053, 19341753, 32406909]; AS3MT [PMID 28537708, 32406909]; CTSL [PMID 23968587, 32406909]; GSTO1 [PMID 16930657, 32406909]; PNP [PMID 12928150, 19248796, 32406909]; SLCO1B1 [PMID 16479312, 32406909].
ANKRD50 is affected by 17beta-estradiol [PMID 20660070, 30165855]; FR900359 [PMID 37730182]; Lactic Acid [PMID 30851411]; Resveratrol [PMID 23557933]; aristolochic acid A [PMID 33212167]; arsenite(3-) [PMID 32406909]; benzo[a]pyrene [PMID 27901495]; benzo[a]pyrene diol epoxide I [PMID 19150397]; bisphenol A [PMID 31601247]; butanal [PMID 26079696]; caffeine [PMID 35688186]; cisplatin [PMID 27392435]; cobalt dichloride [PMID 19320972]; copper(II) sulfate [PMID 19549813]; curcumin [PMID 17999991]; cyclosporin A [PMID 25562108]; dorsomorphin [PMID 27188386]; formaldehyde [PMID 20655997]; leflunomide [PMID 28988120]; methylmercury chloride [PMID 28001369]; nickel atom [PMID 23195993, 24768652, 25583101]; paracetamol [PMID 29067470, 33387578]; phenylmercury acetate [PMID 26272509, 27188386]; potassium chromate [PMID 22714537]; progesterone [PMID 20660070].
ANKRD50 is affected by sodium dodecyl sulfate [PMID 31734321]; sunitinib [PMID 31533062]; trichostatin A [PMID 26272509, 27188386]; urethane [PMID 28818685]; valproic acid [PMID 23179753, 24383497, 25979313, 26272509, 27188386, 28001369].
ANKRD50 is in a complex with G3BP1.